L-isoleucine biosynthesis in Saccharolobus islandicus (strain L.S.2.15 / Lassen #1) (Sulfolobus islandicus)

Class: Amino-acid biosynthesis

Sub-pathway: L-isoleucine from 2-oxobutanoate
Step 2 of 4: Ketol-acid reductoisomerase (NADP(+)), gene ilvC (LS215_1663), UniProt C3MQK4, EC 1.1.1.86
  (2R)-2,3-dihydroxy-3-methylbutanoate + NADP(+) = (2S)-2-acetolactate + NADPH + H(+) [RHEA:22068]
  (2R,3R)-2,3-dihydroxy-3-methylpentanoate + NADP(+) = (S)-2-ethyl-2-hydroxy-3-oxobutanoate + NADPH + H(+) [RHEA:13493]
  Cofactors: Mg(2+)
  Function: Involved in the biosynthesis of branched-chain amino acids (BCAA). Catalyzes an alkyl-migration followed by a ketol-acid reduction of (S)-2-acetolactate (S2AL) to yield (R)-2,3-dihydroxy-isovalerate. In the isomerase reaction, S2AL is rearranged via a Mg-dependent methyl migration to produce 3-hydroxy-3-methyl-2-ketobutyrate (HMKB). In the reductase reaction, this 2-ketoacid undergoes a metal-dependent reduction by NADPH to yield (R)-2,3-dihydroxy-isovalerate.
  Evidence for the pathway: by sequence model
Step 3 of 4: Dihydroxy-acid dehydratase, gene ilvD (LS215_2424), UniProt C3MKM4, EC 4.2.1.9
  (2R)-2,3-dihydroxy-3-methylbutanoate => 3-methyl-2-oxobutanoate + H2O [RHEA:24809]
  (2R,3R)-2,3-dihydroxy-3-methylpentanoate => (S)-3-methyl-2-oxopentanoate + H2O [RHEA:27694]
  Cofactors: [2Fe-2S] cluster, Mg(2+)
  Evidence for the pathway: by sequence model
